Organism: Homo sapiens
Assembly: Heterododecamer

Components:
- DYNC1LI2 (Cytoplasmic dynein 1 light intermediate chain 2, UniProt O43237), 2 copies
- DYNLT3 (Dynein light chain Tctex-type 3, UniProt P51808), 2 copies
- DYNC1I2 (Cytoplasmic dynein 1 intermediate chain 2, UniProt Q13409), 2 copies
- DYNC1H1 (Cytoplasmic dynein 1 heavy chain 1, UniProt Q14204), 2 copies
- DYNLL2 (Dynein light chain 2, cytoplasmic, UniProt Q96FJ2), 2 copies
- DYNLRB1 (Dynein light chain roadblock-type 1, UniProt Q9NP97), 2 copies

Disease: CHARCOT-MARIE-TOOTH DISEASE, AXONAL, TYPE 2O [MIM:614228; MONDO:0018993]: An axonal form of Charcot-Marie-Tooth disease, a disorder of the peripheral nervous system, characterized by progressive weakness and atrophy, initially of the peroneal muscles and later of the distal muscles of the arms. Charcot-Marie-Tooth disease is classified in two main groups on the basis of electrophysiologic properties and histopathology: primary peripheral demyelinating neuropathies (designated CMT1 when they are dominantly inherited) and primary peripheral axonal neuropathies (CMT2). Neuropathies of the CMT2 group are characterized by signs of axonal degeneration in the absence of obvious myelin alterations, normal or slightly reduced nerve conduction velocities, and progressive distal muscle weakness and atrophy.
PDB structures: 5OWO, 6F1V
Evidence: biological system reconstruction evidence based on paralogy evidence used in manual assertion (ECO:0005546)
References: PMID 24986880, PMID 29662141, PMID 36973253, PMID 33957056, PMID 30016153, PMID 35006274

Complex: Dynein-1 complex, variant 15
Complex Portal accession: CPX-26384

Multi-protein molecular motor. Dynein-1 is one of three major classes of dynein, which share a conserved motor domain that couples ATP hydrolysis with conformational changes to power intracellular retrograde movement of cargoes including vesicles and organelles along microtubules within the cytoplasm. Mutations in DYNC1H1 have been implicated in neurological disorders including an axonal form of Charcot-Marie-Tooth disease.

Properties: Roughly around 1.4MDa, Dynein-1 is composed of 12 copies of six different proteins in humans. Dynein-1 is typically composed of three types of light chains (LC) commonly shared between dyneins, and three chains specific to dynein-1, which includes the force-generating motor-domain-containing heavy chains DYNC1H1 with a ring of six ATPases associated with diverse cellular activities (AAA+) modules. The other components arise from a pool of two LC-intermediates, DYNC1LI1/2, four LCs DYNLRB1/2, DYNLL1/2, DYNLT1/3, and two different intermediate chains (ICs), DYNC1I1 and DYNC1I2. The Light ICs serve as a major binding interface for cargo-adaptor proteins, the ICs interact with dynactin (CPX-26352) while the LCs are reported to bind to distinct cargo protein subsets to create diversity in cargo-dynein interactions.

Gene Ontology: cytoskeletal motor activity (GO:0003774); cytoplasmic dynein complex (GO:0005868); minus-end-directed microtubule motor activity (GO:0008569); positive regulation of intracellular transport (GO:0032388)